Grk1 (MGI:MGI:1345146)
Organism: Mus musculus
Type: Gene Ontology causal activity model

Annotated activities:
- Grk1 acts causally upstream of or within negative regulation of apoptotic process [mutant phenotype: PMID 10097103]
- Grk1 acts causally upstream of or within positive regulation of phosphorylation [mutant phenotype: PMID 10097103]
- Grk1 acts causally upstream of or within post-embryonic retina morphogenesis in camera-type eye [mutant phenotype: PMID 10097103]
- Grk1 acts causally upstream of or within photoreceptor cell morphogenesis (occurs in retina; results in morphogenesis of retinal rod cell) [mutant phenotype: PMID 10097103]
- Grk1 acts causally upstream of or within response to light stimulus (occurs in retina; occurs in retinal rod cell) [mutant phenotype: PMID 10097103]
Other statements:
- Grk1 (located in photoreceptor outer segment (part of retina)) [direct assay: PMID 22183407]